CPD-8945 (cpd25504) in ModelSEED biochemistry

Synonyms: N-acetyl-beta-D-galactosaminyl-(1->4)-N-acetyl-beta-D-glucosaminyl-[protein]

MetaCyc CPD-8945

Formed in:
- UDP-N-acetyl-D-galactosamine + CPD-8595 <=> UDP + H+ + CPD-8945 (rxn17589, EC 2.4.1.244)
- N-Acetyl-beta-D-glucosaminyl-glycopeptide + UDP-GalNAc <=> UDP + H+ + CPD-8945 (rxn45077, EC 2.4.1.244)